Category: NEK
Organism: Homo sapiens
Source: kinase.com, family

Members (11):
1. NEK1, NEK10, NEK11, NEK2, NEK3, NEK4, NEK5, NEK6, NEK7, NEK8, NEK9